Candidate Homo sapiens genes, from OCR of the figure and alias matching: CRP, C3, C4A, C2, C4B, FH, VTN, C5, CFHR1

Caption: The complement cascade. The complement cascade is made up of three pathways: the classic, the lectin, and the alternative pathways. An amplification loop of the initial cascade signals includes C3, and a terminal common pathway ensues. The alternative pathway is always active at low levels and may be self-activated after C3 hydrolysis. Without proper regulation with complement regulatory proteins (Factor H [FH], Factor I, complement factor H [CFH]–related proteins), an overactive pathway may result in damage to self. Factor B is cleaved into smaller fragments, the most notorious being Ba and Bb. Bb is added onto the alternative pathway C3 convertase to continue the C3 amplification loop cycle. Inflammation is led by the C3a and C5a, and the most visible effect of the terminal complement cascade is cell lysis, mediated by the C5b, C6, C7, C8, and C9 components, in a complex named C5b-9 or membrane attack complex (MAC). Adapted from Frazer Abel et. al., Adv. Clin. Chem. 77:1-75, 2016, with permission from the Mayo Clinic, copyright owner. C1-INH, C1 inhibitor; CFHR-1, complement factor H receptor 1; H2O, water. CRP, C-reactive protein; SAP, serum Amyloid P protein; MASPs, mannose binding lectin associated serine proteases; MBL, mannose binding lectin.
Paper: Quantitative Alterations in Complement Alternative Pathway and Related Genetic Analysis in Severe Phenotype Preeclampsia. Layan Alrahmani, et al. Kidney360. 2021 Sep 30;2(9):1463-1472. PMC8786143, F1
Pathway figure: Quantitative Alterations in Complement Alternative Pathway and Related Genetic Analysis in Severe Phenotype Preeclampsia
